Organism: Homo sapiens
Source: CancerGeneCensus, translocation partner

Members (5):
BCOR, NUMA1, STAT5B, TRIM24, ZBTB16

Category: RARA